StoC, Oxidoreductase (MITE MITE0000116; genpept TMU80020.1)

Cofactors: NADP
Previously referenced retired MIBiG ID BGC0002069.

Reaction 1: dehydration. Dehydration; elimination of primary alcohol under formation exo-methylene group
  O=C1OC(CO)C=C1/C=C/c1ccc(O)cc1 => C=C1C=C(/C=C/c2ccc(O)cc2)C(=O)O1
  reaction SMARTS: [#8:14]-[#6:13]-[#6:12]-1-[#8:15]-[#6:16](=[O:17])-[#6:10](\[#6:9]=[#6:8]\[c:7]2[c:4][c:3][c:2](-[#8:1])[c:5][c:6]2)=[#6:11]-1>>[#8:16]-[c:13]1[c:12][c:11][c:10](\[#6:9]=[#6:8]\[#6:4]-2=[#6:3]-[#6:2](=[#6:1])-[#8:6]-[#6:5]2=[O:7])[c:15][c:14]1
  evidence: Knock-out studies; doi:10.1002/anie.201914154

References: doi:10.1002/anie.201914154